Regulon: CtsR regulon
Species: Staphylococcus carnosus subsp. carnosus TM300
Database: RegPrecise 3
Biological process: Heat shock response
Effector: Heat shock
Regulator family: CtsR
Regulator locus tag: Sca_0178
Regulog: CtsR - Staphylococcaceae
Regulator type: Transcription factor
Regulation mode: repressor
Size: 13 genes in 6 operons
Method: comparative genomics reconstruction; positions are relative to the first gene's start codon

Regulated operons:
- SA1838. Site: AATCAAAATTGGTCAAT at -105 (score 5.1). Genes: SA1838 (Sca_1542): hypothetical protein.
- hrcA-grpE-dnaK-dnaJ. Site: ATTGACTTACTTTGACC at -73 (score 5.7). Genes: hrcA (Sca_1204): heat-inducible transcriptional repressor HrcA; grpE (Sca_1203): heat shock molecular chaperone protein GrpE; dnaK (Sca_1202): chaperone protein DnaK; dnaJ (Sca_1201): chaperone protein DnaJ.
- groES-groEL. Site: ATTGACCAATTTTGATT at -131 (score 5.4). Genes: groES (Sca_1541): GroES protein; groEL (Sca_1540): GroEL protein.
- ctsR-SA0481-SA0482-clpC. Sites: GGTCAAAGTTGGTCATA at -56 (score 5.4); AGTCAAAGAAGGTCAAA at -33 (score 6.1). Genes: ctsR (Sca_0178): transcriptional regulator CtsR; SA0481 (Sca_0179): UvrB/UvrC domain protein; SA0482 (Sca_0180): putative ATP:guanido phosphotransferase; clpC (Sca_0181): putative stress response-related Clp ATPas.
- clpP. Site: TTTGACCATTTTTGACT at -65 (score 5.9). Genes: clpP (Sca_0419): ATP-dependent protease proteolytic subunit ClpP.
- clpB. Site: GGTCAAAGTAAGTCAAA at -67 (score 5.9). Genes: clpB (Sca_0582): ClpB chaperone.
